Pdc (phosducin)
Rattus norvegicus, PhosphoSitePlus regulatory sites

Protein type: G protein regulator, misc.
UniProt: P20942

Modified sites with a known effect (5):
- S6 phosphorylation: __MEEAAsQSLEEDF | domain Phosducin | function: molecular association, regulation | protein binding: G-gamma 2 (disrupted); G-beta 1 (disrupted) | PMID 11331285
- S36 phosphorylation: WRKFKLEsEDGDSIP | domain Phosducin | function: molecular association, regulation | protein binding: G-gamma 2 (disrupted); G-beta 1 (disrupted) | PMID 11331285
- S54 phosphorylation: KEILRQMsSPQSRDD | domain Phosducin | function: protein stabilization; molecular association, regulation; protein conformation | protein binding: G-gamma 2 (disrupted); 14-3-3 zeta (induced); G-beta 1 (disrupted) | note: slows down the dephosphorylation of pS54 and pS73 | PMID 11331285; 23199924; 25971962; 28402877
- S73 phosphorylation: ERMSRKMsIQEYELI | domain Phosducin | function: protein stabilization; molecular association, regulation; protein conformation | protein binding: G-gamma 2 (disrupted); 14-3-3 zeta (induced); G-beta 1 (disrupted) | note: slows down the dephosphorylation of pS54 and pS73 | PMID 10360181; 11331285; 23199924; 25971962; 28402877
- S106 phosphorylation: QDMHQKLsFGPRYGF | domain Phosducin | function: molecular association, regulation | protein binding: G-gamma 2 (disrupted); G-beta 1 (disrupted) | PMID 11331285
